A KEGG ortholog group

Pathways:
- Kaposi sarcoma-associated herpesvirus infection (map05167)
- Viral carcinogenesis (map05203)

Networks:
- Kaposi sarcoma-associated herpesvirus (KSHV) (nt06164)
- Cell cycle (cancer) (nt06230)
- KSHV vCyclin to cell cycle G1/S (N00168)

Functional classification:
- KEGG Orthology (KO) > Brite Hierarchies > Viral protein families > Viral proteins
- Viral proteins > dsDNA viruses > Kaposi's sarcoma-associated herpesvirus (Human herpesvirus 8)

The ortholog described above: KSHV cyclin homolog
KEGG ortholog K21663
Symbol: vCyclin, ORF72

References:
- Zhi H et al. KSHV vCyclin counters the senescence/G1 arrest response triggered by NF-kappaB hyperactivation. Oncogene 34:496-505 (2015) doi:10.1038/onc.2013.567
